Caption: Simplified diagram of cerebral intermediary metabolism with a focus on the glycolytic pathway and its relation to glycerol and glycerophospholipids and to the citric acid cycle. Glucose, lactate, and pyruvate are involved in major pathways of brain energy metabolism, and changes in their concentrations and lactate/pyruvate (Lac/Pyr) ratio can reflect disturbances in transport and metabolism, whereas increases in glutamate and glycerol levels reflect excitatory neurotoxicity and membrane damage, respectively. P: phosphate; α-KG: α-ketoglutarate; TCA: tricarboxylic acid. Underlined metabolites are analyzed during routine cerebral microdialysis assays and displayed at the bedside. Reference levels (means ± SD) of the various metabolites for normal human brain were obtained from Reinstrup et al. Modified from Nordström, Childs Nerv Syst 2010; 26:465–472, Copyright © 2009, Springer-Verlag, with permission.
Paper: Microdialysate concentration changes do not provide sufficient information to evaluate metabolic effects of lactate supplementation in brain-injured patients. Gerald A Dienel, et al. J Cereb Blood Flow Metab. 2016 Nov;36(11):1844-1864. PMC5094313, F1
Pathway figure: Simplified diagram of cerebral intermediary metabolism with a focus on the glycolytic pathway and its relation to glycerol and glycerophospholipids and to the citric acid cycle
